MNXR130186: NADH peroxidase

Reaction: thio-NAD (MNXM1102098) + 2 H2O (WATER) = thio-NADH (MNXM162778) + H2O2 (MNXM732620)
Not balanced or not checked.
EC numbers: 1.11.1.1 (NADH peroxidase)

The same reaction in each source database:
- SABIO-RK 10966: H+ + H2O2 + thio-NADH = 2 H2O + thio-NAD+
